RHEA:35543: 3-phosphooxypyruvate + H2O = 3-hydroxypyruvate + phosphate

Participants:
- 3-phosphooxypyruvate [3-phosphonatooxypyruvate(3−)]: CHEBI:18110; formula C3H2O7P, charge -3; SMILES O=C([O-])C(=O)COP(=O)([O-])[O-]
- H2O [water]: CHEBI:15377; formula H2O, charge 0; SMILES O
- 3-hydroxypyruvate: CHEBI:17180; formula C3H3O4, charge -1; SMILES O=C([O-])C(=O)CO
- phosphate [hydrogenphosphate]: CHEBI:43474; formula HO4P, charge -2; SMILES O=P([O-])([O-])O
Reaction SMILES (left to right): O=C([O-])C(=O)COP(=O)([O-])[O-].[H]O[H]>>O=C([O-])C(=O)CO.O=P([O-])([O-])O
Status: approved, chemically balanced.
Cross-references: EcoCyc RXN0-6562; MetaCyc RXN0-6562

Literature: PMID:21119630
